Regulon: SahR regulon
Species: Desulfovibrio magneticus RS-1
Database: RegPrecise 3
Biological process: Methionine metabolism
Effector: S-adenosylhomocysteine
Regulator family: ArsR
Regulator locus tag: DMR_43430
Regulog: SahR - Desulfovibrionales
Regulator type: Transcription factor
Regulation mode: repressor
Size: 2 genes in 1 operons
Method: comparative genomics reconstruction; positions are relative to the first gene's start codon

Regulated operons:
- sahR-ahcY. Site: ATATCAGGATATCTTGATAT at -18 (score 6.7). Genes: sahR (DMR_43430): Predicted regulator of methionine metabolism, ArsR family; ahcY (DMR_43440): Adenosylhomocysteinase (EC 3.3.1.1).
